A KEGG ortholog group

Name of this ortholog: O-antigen polymerase
KEGG ortholog K26858
Symbol: wzy
EC: 2.4.99.27
